Organism: Ectopseudomonas mendocina (strain ymp) (Pseudomonas mendocina)

Sub-pathway: glutathione from L-cysteine and L-glutamate
Step 1 of 2: Glutamate--cysteine ligase, gene gshA (Pmen_0356), UniProt A4XP63, EC 6.3.2.2
  L-cysteine + L-glutamate + ATP = gamma-L-glutamyl-L-cysteine + ADP + phosphate + H(+) [RHEA:13285]
  Evidence for the pathway: by sequence model

Pathway: glutathione biosynthesis (sulfur metabolism) in Ectopseudomonas mendocina (strain ymp) (Pseudomonas mendocina).
